Reaction: a tetrahydrofolate + N-formimidoylglycine = glycine + 5-formimidoyltetrahydrofolate
Not balanced or not checked.
Compounds:
- a tetrahydrofolate (MNXM13027; metacycM:THF-GLU-N), C19H21N7O5*, charge -1, SMILES [*]C(=O)CC[C@H](NC(=O)C1=CC=C(NC[C@H]2CNC3=C(N2)C(=O)NC(N)=N3)C=C1)C(=O)[O-]
- N-formimidoylglycine (MNXM1940; chebi:58479), C3H6N2O2, charge 0, SMILES [NH2+]=CNCC(=O)[O-]
- glycine (MNXM29; chebi:57305), C2H5NO2, charge 0, SMILES [NH3+]CC(=O)[O-]
- 5-formimidoyltetrahydrofolate (MNXM741400; metacycM:CPD-671), C20H22N8O5*, charge -1, SMILES [*]C(=O)CC[C@H](NC(=O)C1=CC=C(NC[C@H]2CNC3=C(C(=O)NC(N)=N3)N2C=N)C=C1)C(=O)[O-]

The same reaction in each source database:
- MetaCyc: 5-formimidoyltetrahydrofolate + glycine <=> N-formimino-glycine + a tetrahydrofolate

Names: glycine formimidoyltransferase
EC numbers: 2.1.2.4 (glycine formimidoyltransferase)
Source identifiers: MetaCyc GLYCINE-FORMIMINOTRANSFERASE-RXN
MetaNetX MNXR115940
